chloromuconate cycloisomerase (EC 5.5.1.7): catalytic mechanism

Bacterial muconate lactonizing enzymes (MLEs) catalyze the conversion of cis,cis-muconate as a part of the beta-ketoadipate pathway. Some MLEs, including the enzyme annotated here, are also able to dehalogenate chlorinated muconate to form five-member furan rings. This enzyme catalyses several cyclisation and dehalogenation reactions.
Reference protein: Chloromuconate cycloisomerase, tfdDI (P05404) of Cupriavidus pinatubonensis (strain JMP 134 / LMG 1197) (Cupriavidus necator (strain JMP 134))
Reaction: 3-chloro-cis,cis-muconate(2-) (CHEBI:17589) + hydron (CHEBI:15378) => hydrogen chloride (CHEBI:17883) + 4-carboxylatomethylenebut-2-en-4-olide (CHEBI:57263)

Catalytic residues:
- Asp194 (Asp194 in PDB 2chr chain A, CATH 3.20.20.120): metal ligand
- Glu220 (Glu220 in PDB 2chr chain A, CATH 3.20.20.120): metal ligand
- Lys269 (Lys269 in PDB 2chr chain A, CATH 3.20.20.120): electrostatic stabiliser, hydrogen bond donor
- Lys165 (Lys165 in PDB 2chr chain A, CATH 3.20.20.120): electrostatic stabiliser, hydrogen bond donor
- Glu323 (Glu323 in PDB 2chr chain A, CATH 3.20.20.120): activator, hydrogen bond donor, proton acceptor, proton donor
- Asp245 (Asp245 in PDB 2chr chain A, CATH 3.20.20.120): metal ligand
- Lys163 (Lys163 in PDB 2chr chain A, CATH 3.20.20.120): electrostatic stabiliser, hydrogen bond donor

Mechanism proposal 1 (rating 3 of 3): O'6 undergoes an intramolecular addition at the C4 double bond with concomitant deprotonation of Glu323. Calculations of the active site polarity suggest a degree of positive charge. This is thought to be neutralised on the elimination of chloride ion, and therefore drive the reaction towards the furan product.
Step 1. O'6 undergoes an intramolecular addition at the C4 double bond with concomitant deprotonation of Glu323.
Step 2. Glu323 abstracts a proton from the substrate, resulting in the elimination of the chloride ion.
Chemical components: intramolecular nucleophilic addition, bimolecular elimination, proton transfer, overall reactant used, intermediate formation, rate-determining step
References: Characterization of muconate and chloromuconate cycloisomerase from Rhodococcus erythropolis 1CP: indications for functionally convergent evolution among bacterial cycloisomerases. (PMID:7751292); Chemical structure and biodegradability of halogenated aromatic compounds. Conversion of chlorinated muconic acids into maleoylacetic acid (PMID:7305906); A re-evaluation of the crystal structure of chloromuconate cycloisomerase (PMID:15299651); Mechanism of Chloride Elimination from 3-Chloro- and 2,4-Dichloro-cis,cis-Muconate: New Insight Obtained from Analysis of Muconate Cycloisomerase Variant CatB-K169A (PMID:11443090); Evolution of an enzyme active site: The structure of a new crystal form of muconate lactonizing enzyme compared with mandelate racemase and enolase (PMID:9724714); The structure ofPseudomonasP51 Cl-muconate lactonizing enzyme: Co-evolution of structure and dynamics with the dehalogenation function (PMID:12930985); Structural basis for the activity of two muconate cycloisomerase variants toward substituted muconates (PMID:10336378)
